Complex: Inward rectifier potassium channel 2 complex
Organism: Mus musculus
Complex Portal accession: CPX-3068
Also called: Kir2.1 complex; IRK2 complex
Assembly: Homotetramer

Inward rectifier potassium channel Kir2.1 (coded for by the KCNJ2 gene) plays a key role in maintaining the correct resting potential in eukaryotic cells. The Kir2.1 channel is characterized by a strong inward rectification, in which K+ ions flow preferentially into rather than out of the cell. Their voltage dependence is regulated by the concentration of extracellular potassium; as external potassium is raised, the voltage range of the channel opening shifts to more positive voltages. Inward rectification is produced by cytosolic polyamines and Mg2+ occluding the ion conductance pathway as K+ ions are flowing outward. These positively charged particles are then removed from the pore when K+ ions flow into the cell. Rectification is the primary means of gating for Kir2 channels. In addition to rectification, another common feature of Kir channels is regulation by the membrane phospholipid PIP2. Opening of Kir channels requires PIP2 binding to basic and polar amino acids in the cytoplasmic domains, whereas depletion of PIP2 seems to close the channel. Expressed in brain, heart and skeletal muscle.

Properties: In addition to the homotetramer, KCNJ2 can form heterotetramers with other members of the Kir2 protein family.

Gene Ontology: Kir2 Inward rectifier potassium channel complex (GO:1990374); inward rectifier potassium channel activity (GO:0005242); phosphatidylinositol bisphosphate binding (GO:1902936); potassium ion binding (GO:0030955); magnesium ion binding (GO:0000287); cellular potassium ion homeostasis (GO:0030007); potassium ion import (GO:0010107); positive regulation of potassium ion transmembrane transport (GO:1901381); regulation of resting membrane potential (GO:0060075); regulation of skeletal muscle contraction via regulation of action potential (GO:0014861); cardiac muscle cell action potential involved in contraction (GO:0086002); regulation of heart rate by cardiac conduction (GO:0086091); regulation of cardiac muscle cell action potential (GO:0098901); regulation of neuronal action potential (GO:0098908)

Components:
- Kcnj2 (Inward rectifier potassium channel 2, UniProt P35561), 4 copies

Ligands: phosphatidylinositol bisphosphate (CHEBI:37328); potassium ion (K+) (CHEBI:29103 ); magnesium ion (Mg2+) (CHEBI:18420); polyamines (CHEBI:51349)
PDB structures: 2gix
Evidence: physical interaction evidence used in manual assertion (ECO:0000353); intact:EBI-9510537